Reaction: 4-Hydroxybenzoyl-adenylate + Acyl-carrier protein <=> AMP + 4-Hydroxybenzoyl-[acp]
KEGG reaction R11873

## Equation
4-Hydroxybenzoyl-adenylate + Acyl-carrier protein <=> AMP + 4-Hydroxybenzoyl-[acp]

## Compounds
- AMP (C00020, C10H14N5O7P)
- Acyl-carrier protein (C00229, HSR)
- 4-Hydroxybenzoyl-adenylate (C21497, C17H18N5O9P)
- 4-Hydroxybenzoyl-[acp] (C21505, C7H5O2SR)

## Enzymes
- 4-hydroxybenzoate adenylyltransferase FadD22 (EC 6.2.1.50)

## Orthologs
- 4-hydroxybenzoate adenylyltransferase (fadD22, K12424)

## Comment
- the second step of the two-step reaction (see R11872, R11608+R11873)

## Cross-references
- RHEA: 54703
